Regulon: NtrC regulon
Species: Rhodobacterales bacterium HTCC2654
Database: RegPrecise 3
Biological process: Nitrogen assimilation
Effector: Phosphorylated NtrB, signal histidine kinase
Regulator family: Fis
Regulator locus tag: RB2654_03219
Regulog: NtrC - Rhodobacterales
Regulator type: Transcription factor
Regulation mode: activator (repressor)
Size: 25 genes in 6 operons
Method: comparative genomics reconstruction; positions are relative to the first gene's start codon

Regulated operons:
Operon nrtA-nrtB-nrtC-hmp-nasD-nasE-nasA
  Site: CGCACAAGAATTAAGCA at -260 (score 4.7)
  nrtA (RB2654_12489): Nitrate ABC transporter, substrate-binding component
  nrtB (RB2654_12484): Nitrate ABC transporter, permease component
  nrtC (RB2654_12479): Nitrate ABC transporter, ATP-binding component
  hmp (RB2654_12474): Nitric oxide dioxygenase
  nasD (RB2654_12469): Nitrite reductase, large subunit (EC 1.7.1.4)
  nasE (RB2654_12464): Nitrite reductase, small subunit (EC 1.7.1.4)
  nasA (RB2654_12459): Assimilatory nitrate reductase large subunit (EC:1.7.99.4)
Operon urtA-urtA-urtA-urtB-urtB-urtD-urtE
  Sites: CGCACAATTATTAGGCT at -248 (score 4.5); TGCTCAAAAGGTATGCA at -178 (score 4)
  urtA (RB2654_15836): Urea ABC transporter, substrate-binding component
  urtA (RB2654_15841): Urea ABC transporter, substrate-binding component
  urtA (RB2654_15846): Urea ABC transporter, substrate-binding component
  urtB (RB2654_15851): Urea ABC transporter, permease component 1
  urtB (RB2654_15856): Urea ABC transporter, permease component 2
  urtD (RB2654_15861): Urea ABC transporter, ATP-binding component 1
  urtE (RB2654_15866): Urea ABC transporter, ATP-binding component 1
Operon glnB-glnA
  Site: TGCATAAATATTGTGCG at -127 (score 5)
  glnB (RB2654_02324): Nitrogen regulatory protein P-II
  glnA (RB2654_02319): Glutamine synthetase type I (EC 6.3.1.2)
Operon nifR3-ntrB-ntrC-ntrY-ntrX
  Sites: TGCACAAATAACAGGCA at -107 (score 4.6); CGCACAAGGATTAAGCA at -17 (score 4.5)
  nifR3 (RB2654_03209): Predicted oxidoreductase, FAD binding
  ntrB (RB2654_03214): Nitrogen regulation protein NR(II) (EC 2.7.3.-)
  ntrC (RB2654_03219): Nitrogen regulation protein NR(I), Fis family
  ntrY (RB2654_03224): Nitrogen regulation protein NtrY, sensor kinase (EC 2.7.3.-)
  ntrX (RB2654_03229): Nitrogen assimilation transcriptional regulator NtrX, Fis family
Operon glnK-amtB
  Sites: TGACTAAAATTTGTGCA at -136 (score 4.9); TGCCCACAATGCGGGCA at -117 (score 3.9)
  glnK (RB2654_10683): Nitrogen regulatory protein P-II
  amtB (RB2654_10688): Ammonium transporter
Operon nasT-nrtA2
  Site: TGCCTAGAAATTAGGCA at -91 (score 4.7)
  nasT (RB2654_12499): Nitrogen assimilation attenuator protein NasT
  nrtA2 (RB2654_12494): Nitrate ABC transporter, substrate-binding component
